ATRAID, all-trans retinoic acid-induced differentiation factor (Macaca mulatta)
============================================================

Lipid-related gene in the LIPID MAPS Proteome Database (LMP013856). Gene ID 699201. UniProt F6PVQ8.

Synonyms: C2orf28; C13H2orf28;
Map Location: chromosome:13
GO process: negative regulation of cyclin catabolic process (IEA); negative regulation of osteoblast proliferation (IEA); positive regulation of bone mineralization (IEA); positive regulation of osteoblast differentiation (IEA)
GO component: nuclear envelope (IEA); perinuclear region of cytoplasm (IEA)
Domains: EGF-like, conserved site; Epidermal growth factor-like domain